ARNT2 (Homo sapiens): relations recorded in Comparative Toxicogenomics Database
This database curates links between chemicals and genes. Its gene-to-gene pairs are inferred by rule, often only because both genes are linked to the same chemical, so the cited papers may not show a direct effect.

ARNT2 controls expression of CYP1A1 [PMID 16972786, 18096572, 18540824, 18848529, 19710929, 20110263].
ARNT2 has its expression controlled by INS [PMID 28628672]; NOG [PMID 27188386].
ARNT2 is affected by 1,1,1-Trichloro-2-(o-chlorophenyl)-2-(p-chlorophenyl)ethane [PMID 21771643]; 17alpha-ethynylestradiol [PMID 18936297, 20170705, 23129252, 26865667, 28196854]; 17beta-estradiol [PMID 16514628, 22127542]; 2,2',4,4'-Tetrabromodiphenyl ether [PMID 23146750]; 2,3,7,8-tetrachlorodibenzodioxine [PMID 26567990]; 2-methylcholine [PMID 21179406]; 3,3',4,4',5-pentachlorobiphenyl [PMID 23146750]; 3-isobutyl-1-methyl-7H-xanthine [PMID 28628672]; 4,4'-sulfonyldiphenol [PMID 31601247]; Arsenic Trioxide [PMID 20458559]; Butylbenzyl phthalate [PMID 21771643]; CGP 52608 [PMID 28238834]; Licochalcone B [PMID 33647349]; S-(1,2-dichlorovinyl)-L-cysteine [PMID 35811015]; afimoxifene [PMID 16514628]; aflatoxin B1 [PMID 27153756]; belinostat [PMID 27188386]; benzo[a]pyrene [PMID 27901495]; benzo[a]pyrene diol epoxide I [PMID 20382639]; beta-naphthoflavone [PMID 32151702]; bisphenol A [PMID 20170705, 21771643, 21786754, 25181051, 28628672, 31601247]; cisplatin [PMID 27392435]; cyclosporin A [PMID 20106945, 27989131]; dexamethasone [PMID 28628672]; disodium selenite [PMID 18175754].
ARNT2 is affected by dorsomorphin [PMID 27188386]; doxorubicin [PMID 29803840]; endosulfan [PMID 26615145]; entinostat [PMID 26272509, 27188386]; fulvestrant [PMID 16514628]; genistein [PMID 26865667]; indometacin [PMID 28628672]; isoprenaline [PMID 24286936]; lipopolysaccharide [PMID 35811015]; malathion [PMID 37047231]; nickel sulfate [PMID 22714537]; panobinostat [PMID 26272509, 27188386]; paracetamol [PMID 26690555, 33387578]; raloxifene hydrochloride [PMID 16514628]; trichostatin A [PMID 24935251, 26272509, 27188386]; troglitazone [PMID 19140230]; valproic acid [PMID 23179753, 24383497, 24935251, 25979313, 26272509, 27188386 and 1 more]; vorinostat [PMID 26272509, 27188386]; zoledronic acid [PMID 24714768].
ARNT2 is in a complex with RORA.